# PI3K signaling pathway
Organism: Homo sapiens
Source: CPAD, pathway

Members (11):
1. ARF1, BDNF, CCL19, ERBB2, FGF2, GAB2, ITGB1, POSTN, PREX2, RPS6KA2, RPS6KA6